Reaction: L-lysine [side 1] + Na(+) [side 2] + glycine [side 2] = L-lysine [side 2] + Na(+) [side 1] + glycine [side 1]
Mass and charge balanced. Transport between compartments.
Compounds:
- L-lysine (MNXM1364268; chebi:32551), C6H15N2O2, charge 1, SMILES [NH3+]CCCC[C@H]([NH3+])C(=O)[O-]
- Na(+) (MNXM27; chebi:29101), Na, charge 1, SMILES [Na+]
- glycine (MNXM29; chebi:57305), C2H5NO2, charge 0, SMILES [NH3+]CC(=O)[O-]

The same reaction in each source database:
- BiGG: Glycine [cytosol] + Sodium [cytosol] + L-Lysine [extracellular] = L-Lysine [cytosol] + Glycine [extracellular] + Sodium [extracellular]
- VMH: Sodium [extracellular] + Glycine [extracellular] + L-lysine [cytosol] => Sodium [cytosol] + Glycine [cytosol] + L-lysine [extracellular]

Names: Y+LAT2 Utilized transport

Source identifiers: BiGG r1912, VMH r1912
MetaNetX MNXR105824
